T-box(Ile) regulon
Clostridium cellulolyticum H10, RegPrecise 3

Biological process: Amino acid metabolism
Effector: Ile-tRNA
Regulator family: RF00230
Regulog: T-box(Ile) - Clostridiaceae
Regulator type: RNA regulatory element
Size: 1 genes in 1 operons
Method: comparative genomics reconstruction; positions are relative to the first gene's start codon

Regulated operons:
Operon ileS
  Element: CCTAAATATGATGAT... at -320 (score 118.5)
  ileS (Ccel_1855): Isoleucyl-tRNA synthetase (EC 6.1.1.5)
